Organism: Homo sapiens
Source: CORUM
Cell line: HEK293 cells
Purification: coimmunoprecipitation
Reference: PMID 25133494

Subunits (2):
- PARG (poly(ADP-ribose) glycohydrolase): Poly(ADP-ribose) glycohydrolase
- SMAD3 (SMAD family member 3): Mothers against decapentaplegic homolog 3

Complex: PARG-SMAD3 complex
PARG interacts with Smads and can de-ADP-ribosylate Smad3 in vitro. TGFbeta induces formation of endogenous complexes between Smads and PARG in HEK293 cells. Interaction with PARG positively regulates specific TGFbeta target genes (fibronectin, Smad7) and Smad transcriptional responses.
Functions: nucleus; regulation of DNA-templated transcription; regulation of gene expression; regulation of cell population proliferation; protein de-ADP-ribosylation; response to transforming growth factor beta
